Glycine cleavage system transcriptional repressor (gcvR, b2479, UniProt P0A9I3)

Organism: Escherichia coli K-12 MG1655
General function: transcription, DNA-templated
Specific function: Negative transcriptional regulator of the glycine cleavage system operon (GCV). Does not autoregulate its own expression. It is not yet known how GcvR acts as a repressor. It does not seem to bind DNA. It could interact with GcvA and suppress its activatory activity.

Gene Ontology:
Function: amino acid binding; cytoplasm; regulation of transcription, DNA-templated; transcription, DNA-templated